Wnt3a/Beta-catenin target gene Mesogenin1 controls the segmentation clock by activating a Notch signaling program
The Wnt3a/β-catenin target gene Mesogenin1 controls the segmentation clock by activating a Notch signaling program. Ravindra B. Chalamalasetty, et al. Nat Commun. ;2:390-390. PMC3622708, F8

The Wnt3a/β-catenin pathway directly activates Msgn1 and Dll1. Msgn1 binds directly to regulatory enhancers to activate gene expression in the PSM. Direct activation of Dll1 by Msgn1 establishes a feed-forward loop that ensures strong activation of Dll1 by Wnt signals. Msgn1 synergizes with activated Notch to activate Lfng. The Notch target, and clock pacemaker, Hes7, functions in an autoinhibitory feedback loop (blue lines) to periodically repress its own expression, and that of Lfng, thereby driving the oscillating segmentation clock. The ability of Msgn1 to bridge the Wnt and Notch pathways suggests an explanation for the antiphase nature of Wnt and Notch clock gene expression. Active Wnt signaling initiates the expression of Msgn1 and cyclic Wnt target genes such as Axin2, while a phase-lag, to allow for the transcription and translation of Msgn1 and the activation of Msgn1-Notch target genes, leads to the delayed expression of Lfng. For simplicity, several target genes, gene products, and regulatory interactions are not shown. Abbr.: N, Notch intracellular domain.

Automatic matches of the figure's words to Homo sapiens gene names (unchecked): NOTCH1, HES7, MSGN1, LFNG
